Operon: snaA to ytnM operon
Species: Bacillus subtilis 168
Database: SubtiWiki

Genes in order:
1. snaA (BSU_29390): sulphur N-acetylase
2. tcyJ (BSU_29380): cystine and cysteinopantetheine ABC transporter (binding protein)
3. tcyK (BSU_29370): cystine and cysteinopantetheine ABC transporter (binding protein)
4. tcyL (BSU_29360): cystine and cysteinopantetheine ABC transporter (permease)
5. tcyM (BSU_29350): cystine and cysteinopantetheine ABC transporter (permease)
6. tcyN (BSU_29340): cystine and cysteinopantetheine ABC transporter (ATP-binding protein)
7. cmoO (BSU_29330): monooxygenase
8. cmoI (BSU_29320): glutaredoxin
9. cmoJ (BSU_29310): flavin-dependent monooxygenase
10. ribR (BSU_29300): riboflavin kinase with preference for dihydroriboflavin
11. sndA (BSU_29290): N-acetylcysteine deacetylase
12. ytnM (BSU_29280): unknown

Activated by: ascR
Repressed by: cymR
Sigma factor: sigA
